Transcription factor: BCL11A (BCL11 transcription factor A)
Species: Homo sapiens
Database: HTRIdb
Content: experimentally verified transcription factor binding to human genes, grouped by technique and paper

Chromatin Immunoprecipitation, PMID 19340300 (1):
CDKN2A
